MNXR193977: reaction in the MetaNetX namespace

Reaction: copper-bound copper ligand [side 1] = copper-bound copper ligand [side 2]
Mass and charge balanced. Transport between compartments.

The same reaction in each source database:
- MetaCyc RXN3O-9805: copper-bound copper ligand [outside] => copper-bound copper ligand [inside]
